# sn1-specific diacylglycerol lipase
KEGG ortholog K13806
Symbol: DAGL
EC: 3.1.1.116

## Pathways
- Retrograde endocannabinoid signaling (map04723)
- Phototransduction - fly (map04745)
- Aldosterone synthesis and secretion (map04925)

## Diseases
- Neuroocular syndrome (H02947)

## Functional classification
- Enzymes > 3. Hydrolases > 3.1  Acting on ester bonds > 3.1.1  Carboxylic-ester hydrolases > 3.1.1.116  sn-1-specific diacylglycerol lipase

## Genes in model organisms
- Homo sapiens (human): DAGLB, DAGLA
- Mus musculus (house mouse): Daglb, Dagla
- Drosophila melanogaster (fruit fly): inaE
- Caenorhabditis elegans (nematode): dagl-2
- Rattus norvegicus (rat): Daglb, Dagla
- Danio rerio (zebrafish): daglb, dagla

## References
- Leung HT et al. DAG lipase activity is necessary for TRP channel regulation in Drosophila photoreceptors. Neuron 58:884-96 (2008) doi:10.1016/j.neuron.2008.05.001
- Basavarajappa BS. Critical enzymes involved in endocannabinoid metabolism. Protein Pept Lett 14:237-46 (2007) doi:10.2174/092986607780090829
